Reaction: Photon (662 to 691 nm, red) (MNXM145691) [side 1] = Photon (662 to 691 nm, red) (MNXM145691) [side 2]
Mass and charge balanced. Transport between compartments.
Compounds:
- Photon (662 to 691 nm, red) (MNXM145691; biggM:photon680)

The same reaction in each source database:
- BiGG: Photon (662 to 691 nm, red) [model boundary] = Photon (662 to 691 nm, red) [u]

Names: DM photon680

Source identifiers: BiGG DM_photon680_u
MetaNetX MNXR142786
